meis1a (ZFIN:ZDB-GENE-020122-3)
GO-CAM causal activity model. Organism: Danio rerio.

Annotated activities:
- meis1a acts causally upstream of or within brain development [genetic interaction: PMID 24995868]